Deptropine (INN)
KEGG drug D07404

[Properties]
- Formula: C23H27NO
- Exact mass: 333.2093
- Mol weight: 333.47

[Efficacy]
- Antiallergic, H1 receptor antagonist

[Targets]
- HRH1

[Pathways of the targets]
- Neuroactive ligand-receptor interaction (hsa04080)
- Inflammatory mediator regulation of TRP channels (hsa04750)

[Interactions]
- Drug interaction

[Class]
- Anti-allergic agent
- DG01557  Histamine receptor antagonist
- DG01482  Histamine receptor H1 antagonist

[Classification]
- Anatomical Therapeutic Chemical (ATC) classification > R RESPIRATORY SYSTEM > R06 ANTIHISTAMINES FOR SYSTEMIC USE > R06A ANTIHISTAMINES FOR SYSTEMIC USE > R06AX Other antihistamines for systemic use > R06AX16 Deptropine
- Drug groups > Anti-allergic agent > DG01557  Histamine receptor antagonist > DG01482  Histamine receptor H1 antagonist > DG01114  Deptropine
- Target-based classification of drugs > G Protein-coupled receptors > Rhodopsin family > Histamine > HRH1

[Comment]
- ATC code: R06AX16
- Chemical structure group: DG01114

[Cross-references]
- CAS: 604-51-3
- PubChem: 51091740
- ChEBI: 50189
- LigandBox: D07404
- NIKKAJI: J8.645B
